ptger1a (ZFIN:ZDB-GENE-120215-261)
GO-CAM causal activity model. Organism: Danio rerio.

Annotated activities:
- ptger1a has prostaglandin E receptor activity [PMID 23892039]